SynGO synapse annotation of Slitrk3
Organism: Mus musculus
Type: Gene Ontology causal activity model
Rationale: Figure 2: "Recombinant Slitrk3 localizes to inhibitory postsynaptic sites" - "A majority of YFP-Slitrk3 puncta colocalized well with clusters of the inhibitory postsynaptic scaffold gephyrin apposed to VGAT (Fig. 2a) and with GABA receptor γ2 clusters apposed to VGAT (Fig. 2b), but hardly colocalized with excitatory postsynaptic scaffold PSD-95 or VGLUT1 (Fig. 2c,d). The presence of YFP-Slitrk3 puncta in dendrites but not axons of transfected neurons indicated postsynaptic and not presynaptic accumulation (Supplementary Fig. 3)." - Based on the known transmembrane topology of the protein, the "integral component of ... membrane" term was chosen.. Experimental description: - "Slitrk3 expressed in fibroblasts triggers only inhibitory presynaptic differentiation in contacting axons of cocultured rat hippocampal neurons. Recombinant Slitrk3 preferentially localizes to inhibitory postsynaptic sites." - "The full-length cDNAs for mouse Slitrk1 (clone ID: mKIAA1910), Slitrk2 (40060548), Slitrk3 (6844461), Slitrk4 (40096585), Slitrk6 (4832410J21) and human PTPδ (40027582) were purchased from Kazusa DNA Research Institute, "

Annotated activities:
1. activity of Slitrk3 [cell-based assay, confocal microscopy, over expression analysis: PMID 22286174]
   occurs in: postsynaptic membrane (part of GABA-ergic synapse (part of hippocampal formation)) [PMID 22286174]

Gene products: Slitrk3